Disease network map generated by Ingenuity Pathway Analysis depicting miRNAs involved in the inflammation of organs
MicroRNA Regulation of Host Immune Responses following Fungal Exposure. Tara L. Croston, et al. Front Immunol. 2018;9:170. PMC5808297, F2

Disease network map generated by Ingenuity Pathway Analysis depicting miRNAs involved in the inflammation of organs. miRNAs are color-coded (red or green for up- and downregulation, respectively) for the expression of miRNAs in Stachybotrys chartarum exposed versus control at 13 weeks, 48 h post-exposure. Gray dotted lines represent predicted regulated relationship.
